One subsystem of iKS1317 (BioModels BIOMD0000001087), a genome-scale metabolic model of an unnamed organism: 2 reactions and 3 genes.
The model assigns no subsystems; reactions are grouped by the KEGG pathway of their KEGG reaction, so a group may be only a fragment of its pathway.

1. protocatechuate 3,4-dioxygenase, EC 1.13.11.3
   3,4-Dihydroxybenzoate + O2 -> cis,cis-Butadiene-1,2,4-tricarboxylate + 2 H+  (cytoplasm)
   Genes: SCO6699 and SCO6700

2. Salicylate 1-monooxygenase, EC 1.14.13.1
   2 H+ + NADH + O2 + salicylate -> CATECHOL + CO2 + H2O + NAD+  (cytoplasm)
   Genes: SCE29.14c

Subsystem: Polycyclic aromatic hydrocarbon degradation